nadE
Bacillus subtilis 168, DBTBS 4.1

Genes
Genes Synonyms Direction Genome position Function COG ID
nadE gsp-81 + 338288..339106 COG0171H

Operon evidence: Genome analysis; downstream gene is on the opposite strand
Reference: Albertini AM, et al. (1987)

Promoters

Binding factor Regulation Location Absolute position Binding seq.(cis-element) Experimental evidence
SigA Promoter -43:+3 338161..338206 TCTCTTGTTCACAGTGAATGAAGACCTGTGCTATATTTAATAGGGA Antelmann H, et al. (1997): PE
SigB Promoter -42:+9 338213..338263 ACAGTCATGATTCATTTTCATTGATTTAGGGAAATGATCAGTAATAAGGGA Antelmann H, et al. (1997): NB PE

Terminator

Terminator sequence Absolute position Position from stop codon Free energy [kcal/mol] Downstream of
AGAAAGCCCGCTCTCGGAGCGGGCTTTTGTCGTGTACAG
     >>>>>>>>   <<<<<<<<
339117..339135
11..29
-17.4
nadE
